Engineering a pathway for butyrate synthesis
Converting Carbon Dioxide to Butyrate with an Engineered Strain of Clostridium ljungdahlii. Toshiyuki Ueki, et al. mBio. 2014 Sep-Oct;5(5):e01636-14. PMC4212834, F1

Engineering a pathway for butyrate synthesis. The C. ljungdahlii native pathways for acetate and ethanol formation are indicated in grey. The added butyrate pathway is in black. Genes encoding enzymes are in parentheses. The thick black “x” indicates pathways that were disrupted in this study.
